a (1R,2S)-2-methylcyclopropane-1-carboxyl-ACPI domain within [CurA pks] (cpd48439) in ModelSEED biochemistry

formula C19H32N3O9PR2S, charge 0; SMILES *[NH2+][C@@H](COP(=O)([O-])OCC(C)(C)[C@@H](O)C(=O)NCCC(=O)NCCSC(=O)[C@@H]1C[C@@H]1C)C(*)=O

MetaCyc 2-Methylcyclopropane-1-carboxyl-CurA-ACPI-Domain

Formed in:
- NADPH + a 4-chloro-3-methylbut-2-enoyl-ACPI domain within [CurA pks] <=> NADP + Cl- + a (1R,2S)-2-methylcyclopropane-1-carboxyl-ACPI domain within [CurA pks] (rxn57583)
Consumed in:
- CPD-12087 + a (1R,2S)-2-methylcyclopropane-1-carboxyl-ACPI domain within [CurA pks] <=> H2O + H+ + a holo ACPI domain within [CurA pks] + a 2-[(1R,2S)-2-methylcyclopropyl]-4,5-dihydro-1,3-thiazole-4-carboxyl--[L-cysteinyl-carrier protein] (rxn57865)